A mathematical model

Component membrane
  values: V = -92.8493 millivolt, R = 8314.47 joule per kilomole kelvin, T = 310 kelvin, F = 96485.3 coulomb per mole, Cm = 9.5e-05 microF, stim_start = 0.1 second, stim_end = 10000 second, stim_period = 1 second, stim_duration = 0.003 second, stim_amplitude = -3 nanoA
  i_Stim = {stim_amplitude if time >= stim_start and time <= stim_end and time - stim_start - floor((time - stim_start) / stim_period) * stim_period <= stim_duration; otherwise 0}
  d(V)/dtime = (-1) / Cm * (i_Stim + i_K1 + i_to + i_Kr + i_Ks + i_K_ATP + i_K_ACh + i_NaK + i_Na + i_b_Na + i_p_Na + i_Ca_L_Na_cyt + i_Ca_L_Na_ds + i_NaCa_cyt + i_NaCa_ds + i_Ca_L_Ca_cyt + i_Ca_L_Ca_ds + i_Ca_L_K_cyt + i_Ca_L_K_ds + i_b_Ca + i_stretch)
Component reversal_potentials
  values: P_kna = 0.03
  E_Na = R * T / F * ln(Na_o / Na_i)
  E_K = R * T / F * ln(K_o / K_i)
  E_Ks = R * T / F * ln((K_o + P_kna * Na_o) / (K_i + P_kna * Na_i))
  E_Ca = 0.5 * R * T / F * ln(Ca_o / Ca_i)
  E_mh = R * T / F * ln((Na_o + 0.12 * K_o) / (Na_i + 0.12 * K_i))
Component time_independent_potassium_current
  values: K_mk1 = 10 millimolar, g_K1 = 0.5 microS
  i_K1 = g_K1 * K_o / (K_o + K_mk1) * (V - E_K) / (1 + exp((V - E_K - 10) * F * 1.25 / (R * T)))
Component rapid_delayed_rectifier_potassium_current
  values: g_Kr1 = 0.0021 microS, g_Kr2 = 0.0013 microS
  i_Kr = (g_Kr1 * xr1 + g_Kr2 * xr2) * 1 / (1 + exp((V + 9) / 22.4)) * (V - E_K)
Component rapid_delayed_rectifier_potassium_current_xr1_gate
  values: xr1 = 1.03e-05
  alpha_xr1 = 50 / (1 + exp((-(V - 5)) / 9))
  beta_xr1 = 0.05 * exp((-(V - 20)) / 15)
  d(xr1)/dtime = alpha_xr1 * (1 - xr1) - beta_xr1 * xr1
Component rapid_delayed_rectifier_potassium_current_xr2_gate
  values: xr2 = 2e-07
  alpha_xr2 = 50 / (1 + exp((-(V - 5)) / 9))
  beta_xr2 = 0.4 * exp(-((V + 30) / 30)^3)
  d(xr2)/dtime = alpha_xr2 * (1 - xr2) - beta_xr2 * xr2
Component slow_delayed_rectifier_potassium_current
  values: g_Ks = 0.0026 microS
  i_Ks = g_Ks * xs^2 * (V - E_Ks)
Component slow_delayed_rectifier_potassium_current_xs_gate
  values: xs = 0.001302
  alpha_xs = 14 / (1 + exp((-(V - 40)) / 9))
  beta_xs = 1 * exp((-V) / 45)
  d(xs)/dtime = alpha_xs * (1 - xs) - beta_xs * xs
Component ATP_dependent_potassium_current
  values: g_K_ATP = 0 microS, K_ATP = 0.1 millimolar, ATP = 0 millimolar
  i_K_ATP = g_K_ATP * (V + 80) / (1 + (ATP / K_ATP)^2)
Component sodium_activated_potassium_current
  values: g_K_Na = 0 microS, K_kna = 20 millimolar
  i_KNa = g_K_Na * Na_i / (Na_i + K_kna) * (V - E_K)
Component fast_sodium_current
  values: g_Na = 2.5 microS
  i_Na = g_Na * m^3 * h * (V - E_mh)
Component fast_sodium_current_m_gate
  values: m = 0.0016203, delta_m = 1e-05 millivolt
  E0_m = V + 41
  alpha_m = {2000 if abs(E0_m) < delta_m; otherwise 200 * E0_m / (1 - exp((-0.1) * E0_m))}
  beta_m = 8000 * exp((-0.056) * (V + 66))
  d(m)/dtime = alpha_m * (1 - m) - beta_m * m
Component fast_sodium_current_h_gate
  values: h = 0.994404
  alpha_h = 20 * exp((-0.125) * (V + 75))
  beta_h = 2000 / (1 + 320 * exp((-0.1) * (V + 75)))
  d(h)/dtime = alpha_h * (1 - h) - beta_h * h
Component persistent_sodium_current
  values: g_pna = 0.004 microS
  i_p_Na = g_pna * 1 / (1 + exp((-(V + 52)) / 8)) * (V - E_Na)
Component sodium_background_current
  values: g_bna = 0.0006 microS
  i_b_Na = g_bna * (V - E_Na)
Component L_type_Ca_channel
  values: P_Ca_L = 0.1 nanoA per millimolar, P_CaK = 0.002, P_CaNa = 0.01, Km_f2 = 100000 millimolar, Km_f2ds = 0.001 millimolar, R_decay = 20 per second, FrICa = 1
  i_Ca_L_Ca_cyt = (1 - FrICa) * 4 * P_Ca_L * d * f * f2 * (V - 50) * F / (R * T) / (1 - exp((-(V - 50)) * F * 2 / (R * T))) * (Ca_i * exp(100 * F / (R * T)) - Ca_o * exp((-(V - 50)) * F * 2 / (R * T)))
  i_Ca_L_K_cyt = (1 - FrICa) * P_CaK * P_Ca_L * d * f * f2 * (V - 50) * F / (R * T) / (1 - exp((-(V - 50)) * F / (R * T))) * (K_i * exp(50 * F / (R * T)) - K_o * exp((-(V - 50)) * F / (R * T)))
  i_Ca_L_Na_cyt = (1 - FrICa) * P_CaNa * P_Ca_L * d * f * f2 * (V - 50) * F / (R * T) / (1 - exp((-(V - 50)) * F / (R * T))) * (Na_i * exp(50 * F / (R * T)) - Na_o * exp((-(V - 50)) * F / (R * T)))
  i_Ca_L_Ca_ds = FrICa * 4 * P_Ca_L * d * f * f2ds * (V - 50) * F / (R * T) / (1 - exp((-(V - 50)) * F * 2 / (R * T))) * (Ca_i * exp(100 * F / (R * T)) - Ca_o * exp((-(V - 50)) * F * 2 / (R * T)))
  i_Ca_L_K_ds = FrICa * P_CaK * P_Ca_L * d * f * f2ds * (V - 50) * F / (R * T) / (1 - exp((-(V - 50)) * F / (R * T))) * (K_i * exp(50 * F / (R * T)) - K_o * exp((-(V - 50)) * F / (R * T)))
  i_Ca_L_Na_ds = FrICa * P_CaNa * P_Ca_L * d * f * f2ds * (V - 50) * F / (R * T) / (1 - exp((-(V - 50)) * F / (R * T))) * (Na_i * exp(50 * F / (R * T)) - Na_o * exp((-(V - 50)) * F / (R * T)))
  i_Ca_L = i_Ca_L_Ca_cyt + i_Ca_L_K_cyt + i_Ca_L_Na_cyt + i_Ca_L_Ca_ds + i_Ca_L_K_ds + i_Ca_L_Na_ds
Component L_type_Ca_channel_d_gate
  values: d = 0, speed_d = 3
  E0_d = V + 24 - 5
  alpha_d = {120 if abs(E0_d) < 0.0001; otherwise 30 * E0_d / (1 - exp((-E0_d) / 4))}
  beta_d = {120 if abs(E0_d) < 0.0001; otherwise 12 * E0_d / (exp(E0_d / 10) - 1)}
  d(d)/dtime = speed_d * (alpha_d * (1 - d) - beta_d * d)
Component L_type_Ca_channel_f_gate
  values: f = 1, speed_f = 0.3, delta_f = 0.0001 millivolt
  E0_f = V + 34
  alpha_f = {25 if abs(E0_f) < delta_f; otherwise 6.25 * E0_f / (exp(E0_f / 4) - 1)}
  beta_f = 12 / (1 + exp((-1) * (V + 34) / 4))
  d(f)/dtime = speed_f * (alpha_f * (1 - f) - beta_f * f)
Component L_type_Ca_channel_f2_gate
  values: f2 = 0.93492
  d(f2)/dtime = 1 - 1 * (Ca_i / (Km_f2 + Ca_i) + f2)
Component L_type_Ca_channel_f2ds_gate
  values: f2ds = 0.965196
  d(f2ds)/dtime = R_decay * (1 - (Ca_ds / (Km_f2ds + Ca_ds) + f2ds))
Component calcium_background_current
  values: g_bca = 0.00025 microS
  i_b_Ca = g_bca * (V - E_Ca)
Component transient_outward_current
  values: g_to = 0.005 microS, g_tos = 0
  i_to = g_to * (g_tos + s * (1 - g_tos)) * r * (V - E_K)
Component transient_outward_current_s_gate
  values: s = 0.994865
  alpha_s = 0.033 * exp((-V) / 17)
  beta_s = 33 / (1 + exp((-0.125) * (V + 10)))
  d(s)/dtime = alpha_s * (1 - s) - beta_s * s
Component transient_outward_current_r_gate
  values: r = 0
  d(r)/dtime = 333 * (1 / (1 + exp((-(V + 4)) / 5)) - r)
Component ACh_dependent_potassium_current
  values: g_KACh = 0 microS, ACh = 5 millimolar, K_D = 0.00013 millimolar
  i_K_ACh = g_KACh * K_o / (K_o + K_mk1) * x_ACh * 1 / (1 + (K_D / ACh)^2) * (V - E_K) / (1 + exp(2 * F * (V - (E_K + 10)) / (R * T)))
Component ACh_dependent_potassium_current_xACh_gate
  values: x_ACh = 0, alpha_ACh = 0.5 per second, beta_ACh = 0.5 per second
  d(x_ACh)/dtime = alpha_ACh * (1 - x_ACh) - beta_ACh * x_ACh
Component sodium_potassium_pump
  values: i_NaK_max = 0.7 nanoA, K_mK = 1 millimolar, K_mNa = 40 millimolar
  i_NaK = i_NaK_max * K_o / (K_mK + K_o) * Na_i / (K_mNa + Na_i)
Component sodium_calcium_exchanger
  values: k_NaCa = 0.0005 nanoA, n_NaCa = 3, d_NaCa = 0, gamma = 0.5, FRiNaCa = 0.001
  i_NaCa_cyt = (1 - FRiNaCa) * k_NaCa * (exp(gamma * (n_NaCa - 2) * V * F / (R * T)) * Na_i^n_NaCa * Ca_o - exp((gamma - 1) * (n_NaCa - 2) * V * F / (R * T)) * Na_o^n_NaCa * Ca_i) / ((1 + d_NaCa * (Ca_i * Na_o^n_NaCa + Ca_o * Na_i^n_NaCa)) * (1 + Ca_i / 0.0069))
  i_NaCa_ds = FRiNaCa * k_NaCa * (exp(gamma * (n_NaCa - 2) * V * F / (R * T)) * Na_i^n_NaCa * Ca_o - exp((gamma - 1) * (n_NaCa - 2) * V * F / (R * T)) * Na_o^n_NaCa * Ca_ds) / ((1 + d_NaCa * (Ca_ds * Na_o^n_NaCa + Ca_o * Na_i^n_NaCa)) * (1 + Ca_ds / 0.0069))
  i_NaCa = i_NaCa_cyt + i_NaCa_ds
Component sarcoplasmic_reticulum_calcium_pump
  values: K_cyca = 0.0003 millimolar, K_xcs = 0.4, K_srca = 0.5 millimolar, alpha_up = 0.4 millimolar per second, beta_up = 0.03 millimolar per second
  K_1 = K_cyca * K_xcs / K_srca
  K_2 = Ca_i + Ca_up * K_1 + K_cyca * K_xcs + K_cyca
  i_up = Ca_i / K_2 * alpha_up - Ca_up * K_1 / K_2 * beta_up
Component calcium_translocation
  i_trans = 50 * (Ca_up - Ca_rel)
Component calcium_release
  values: K_leak_rate = 0.005 per second, K_m_rel = 250 per second, K_m_Ca_cyt = 0.0005 millimolar, K_m_Ca_ds = 0.01 millimolar, ActFrac = 0.001914, ProdFrac = 0.285457, gama_SR_SL = 2.5 per micrometre, gama_SR_IT = 2.5
  VoltDep = exp(0.08 * (V - 40))
  CaiReg = Ca_i / (Ca_i + K_m_Ca_cyt)
  CadsReg = Ca_ds / (Ca_ds + K_m_Ca_ds)
  RegBindSite = CaiReg + (1 - CaiReg) * CadsReg
  ActRate = 0 * VoltDep + 500 * RegBindSite^2
  InactRate = 60 + 500 * RegBindSite^2
  SpeedRel = {5 if V < -50; otherwise 1}
  SRLeak = {K_leak_rate * exp(gama_SR_IT * isometric_tension) if isometric_tension > 0; otherwise K_leak_rate * exp(gama_SR_SL * sarcomere_length)}
  PrecFrac = 1 - ActFrac - ProdFrac
  d(ActFrac)/dtime = PrecFrac * SpeedRel * ActRate - ActFrac * SpeedRel * InactRate
  d(ProdFrac)/dtime = ActFrac * SpeedRel * InactRate - SpeedRel * 1 * ProdFrac
  i_rel = ((ActFrac / (ActFrac + 0.25))^2 * K_m_rel + SRLeak) * Ca_rel
Component extracellular_sodium_concentration
  values: Na_o = 140 millimolar
Component intracellular_sodium_concentration
  values: Na_i = 7.33212 millimolar
  d(Na_i)/dtime = (-1) / (1 * V_i * F) * (i_Na + i_p_Na + i_b_Na + 3 * i_NaK + 3 * i_NaCa_cyt + i_Ca_L_Na_cyt + i_Ca_L_Na_ds)
Component extracellular_calcium_concentration
  values: Ca_o = 2 millimolar
Component extracellular_potassium_concentration
  values: K_o = 4 millimolar
Component intracellular_potassium_concentration
  values: K_i = 136.564 millimolar
  d(K_i)/dtime = (-1) / (1 * V_i * F) * (i_K1 + i_Kr + i_Ks + i_Ca_L_K_cyt + i_Ca_L_K_ds + i_to - 2 * i_NaK)
Component intracellular_calcium_concentration
  values: Ca_i = 1.4e-05 millimolar, Ca_ds = 1.88e-05 millimolar, Ca_up = 0.453189 millimolar, Ca_rel = 0.448193 millimolar, Ca_Calmod = 0.0005555 millimolar, Ca_Trop = 0.0002 millimolar, Calmod = 0.02 millimolar, Trop = 0.05 millimolar, alpha_Calmod = 100000 per millimolar second, beta_Calmod = 50 per second, beta_Trop = 200 per second, gama_Trop_SL = 1.5 per micrometre, KTrop = 5000 per millimolar second, radius = 12 micrometre, length = 74 micrometre, V_ds_ratio = 0.1, V_rel_ratio = 0.1, V_e_ratio = 0.4, V_up_ratio = 0.01, Kdecay = 10 per second
  V_Cell = 3.14159 * (radius / 1000)^2 * length / 1000
  V_i_ratio = 1 - V_e_ratio - V_up_ratio - V_rel_ratio
  V_i = V_Cell * V_i_ratio
  d(Ca_i)/dtime = (-1) / (2 * 1 * V_i * F) * (i_Ca_L_Ca_cyt + i_b_Ca - 2 * i_NaCa_cyt - 2 * i_NaCa_ds) + Ca_ds * V_ds_ratio * Kdecay + i_rel * V_rel_ratio / V_i_ratio - d(Ca_Calmod)/dtime - d(Ca_Trop)/dtime - i_up
  d(Ca_ds)/dtime = (-1) * i_Ca_L_Ca_ds / (2 * 1 * V_ds_ratio * V_i * F) - Ca_ds * Kdecay
  d(Ca_up)/dtime = V_i_ratio / V_up_ratio * i_up - i_trans
  d(Ca_rel)/dtime = V_up_ratio / V_rel_ratio * i_trans - i_rel
  d(Ca_Calmod)/dtime = alpha_Calmod * Ca_i * (Calmod - Ca_Calmod) - beta_Calmod * Ca_Calmod
  alpha_Trop = KTrop * exp(gama_Trop_SL * sarcomere_length)
  d(Ca_Trop)/dtime = alpha_Trop * Ca_i * (Trop - Ca_Trop) - beta_Trop * Ca_Trop
Component contraction
  values: light_chain = 3.32e-05, cross_bridge = 8.09e-05, KCont1 = 12000 per second, KCont2 = 100 per second, KCont3 = 60 per second, KCont4 = 25 per second, sarcomere_length = 2 micrometre, cross_bridge_density = 0.05 per micrometre
  XCont2 = Ca_Calmod / Calmod
  XCont1 = Ca_Trop / Trop
  d(light_chain)/dtime = KCont1 * XCont1^2 * XCont2 * (1 - light_chain) - KCont2 * light_chain
  d(cross_bridge)/dtime = KCont3 * light_chain * (1 - cross_bridge) - KCont4 * cross_bridge
  tension_rest = 0.0002 * exp(2 * sarcomere_length)
  tension_active = {1 - exp((-3) * (sarcomere_length - 1)) if sarcomere_length > 1; otherwise 0}
  overlap = {1 - 0.625 * (sarcomere_length - 2) if sarcomere_length > 2; otherwise 1}
  cross_bridge_availability = tension_active * overlap * cross_bridge_density
  isometric_tension = cross_bridge * cross_bridge_availability + tension_rest
Component stretch_current
  values: gama_SAC_SL = 2.5 per micrometre, gama_SAC_IT = 2.5, SLHST = 2 micrometre, ITHST = 1, g_Ca_stretch = 0.01 microS, g_K_stretch = 0.01 microS, g_Na_stretch = 0.01 microS, g_An_stretch = 0.01 microS, E_An_stretch = -20 millivolt
  f_stretch = {1 / (1 + exp((-2) * gama_SAC_IT * (isometric_tension - ITHST))) if isometric_tension > 0; otherwise 1 / (1 + exp((-2) * gama_SAC_SL * (sarcomere_length - SLHST)))}
  i_Ca_stretch = g_Ca_stretch * f_stretch * (V - E_Ca)
  i_Na_stretch = g_Na_stretch * f_stretch * (V - E_Na)
  i_K_stretch = g_K_stretch * f_stretch * (V - E_K)
  i_An_stretch = g_An_stretch * f_stretch * (V - E_An_stretch)
  i_stretch = i_Ca_stretch + i_Na_stretch + i_K_stretch + i_An_stretch
Component fibroblast
  values: g_fibro_junct = 0.00029 microS, g_fibro = 0.0002 microS, c_fibro = 1e-05 microF, g_fibro_stretch = 0 microS, E_fibro_stretch = 0 millivolt, V_fibro = -20 millivolt
  i_fibro = g_fibro * (V_fibro + 20) + g_fibro_stretch * (V_fibro - E_fibro_stretch)
  i_fibro_junct = (-g_fibro_junct) * (V - V_fibro)
  d(V_fibro)/dtime = (-(i_fibro + i_fibro_junct)) / c_fibro

This is Improved guinea-pig ventricular cell model incorporating a diadic space, IKr and IKs, and length- and tension-dependent processes8 (CellML model, repository ModelEngineering/ExplorerSB).

Publication: PMID 9487284

This version has been curated and unit-checked by Penny Noble and is known to run in COR and PCEnv. This variant is the STRETCH model, which includes acetylcholine dependent modulation and the electromechanical processes simulated by the extended basic model, and also includes simulation of stretch and fibroblasts. This model is parameterised the same as the BASIC model, with all additional variables set to zero.
ABSTRACT: The guinea-pig ventricular cell model, originally developed by Noble et al in 1991, has been greatly extended to include accumulation and depletion of calcium in a diadic space between the sarcolemma and the sarcoplasmic reticulum where, according to contempory understanding, the majority of calcium-induced calcium release is triggered. The calcium in this space is also assumed to play the major role in calcium-induced inactivation of the calcium current. Delayed potassium current equations have been developed to include the rapid (IKr) and slow (IKs) components of the delayed rectifier current based on the data of of Heath and Terrar, along with data from Sanguinetti and Jurkiewicz. Length- and tension-dependent changes in mechanical and electrophysiological processes have been incorporated as described recently by Kohl et al. Drug receptor interactions have started to be developed, using the sodium channel as the first target. The new model has been tested against experimental data on action potential clamp, and on force-interval and duration-interval relations; it has been found to reliably reproduce experimental observations.
The original paper reference is cited below:
Improved guinea-pig ventricular cell model incorporating a diadic space, IKr and IKs, and length- and tension-dependent processes, Denis Noble, Anthony Varghese, Peter Kohl and Penelope Noble, 1998, Can J Cardiol, 14, 123-134. PubMed ID: 9487284